Reaction catalysed:
- Hydrolysis of (1->6)-alpha-D-glucosidic linkages in pullulan, amylopectin and glycogen, and in the alpha- and beta-limit dextrins of amylopectin and glycogen
Cofactors recorded on its proteins: Ca(2+) (4)

Swiss-Prot proteins (11 in 11 organisms):
- Bacillus subtilis (strain 168): amyX (C0SPA0)
- Klebsiella aerogenes (Enterobacter aerogenes): pulA (P07811)
- Klebsiella pneumoniae: pulA (P07206)
- Streptococcus pneumoniae: spuA (Q9F930)
- Streptococcus pneumoniae serotype 2 (strain D39 / NCTC 7466): spuA (A0A0H2ZL64)
- Streptococcus pneumoniae serotype 4 (strain ATCC BAA-334 / TIGR4): spuA (A0A0H2UNG0)
- Thermoanaerobacter ethanolicus subsp. thermohydrosulfuricus (Thermoanaerobacter thermohydrosulfuricus): apu (P16950)
- Thermoanaerobacter pseudethanolicus (strain ATCC 33223 / 39E) (Clostridium thermohydrosulfuricum): apu (P38939)
- Thermoanaerobacterium saccharolyticum: apu (P36905)
- Thermoanaerobacterium thermosulfurigenes (Clostridium thermosulfurogenes): amyB (P38536)
- Thermotoga maritima (strain ATCC 43589 / DSM 3109 / JCM 10099 / NBRC 100826 / MSB8): pulA (O33840)

This is EC 3.2.1.41, pullulanase.
Other names: alpha-dextrin endo-1,6-alpha-glucosidase; amylopectin 6-glucanohydrolase; debranching enzyme; limit dextrinase; pullulan 6-glucanohydrolase
Class: Hydrolases (EC 3.-.-.-) > Glycosylases (EC 3.2.-.-) > Glycosidases, i.e. enzymes hydrolyzing O- and S-glycosyl compounds (EC 3.2.1.-)
Comments:
- Different from EC 3.2.1.142 in its action on glycogen, and its rate of hydrolysis of limit dextrins.
- Its action on amylopectin is complete.
- Maltose is the smallest sugar that it can release from an alpha-(1->6)-linkage.
- Formerly EC 3.2.1.69.
